Reaction: Landomycin H <=> 8-D-Olivosyl-landomycin
KEGG reaction R09357

Equation:
Landomycin H <=> 8-D-Olivosyl-landomycin

Compounds:
  Landomycin H (C18683, C25H24O8)
  8-D-Olivosyl-landomycin (C18778, C25H24O9)

Substrate-product pairs:
  Landomycin H / 8-D-Olivosyl-landomycin (RC00046)

Pathways:
  Biosynthesis of type II polyketide products (map01057)
  Biosynthesis of secondary metabolites (map01110)

Orthologs:
  reductase LndZ4/LanZ4 (lndZ4, lanZ4, K15932)
  oxygenase LndZ5/LanZ5 (lndZ5, lanZ5, K15933)

Comment:
  C11-hydroxylation, LndZ4/Z5
